A drug

## Properties
Formula: C20H28O2
Exact mass: 300.2089
Mol weight: 300.43

## Efficacy
Antineoplastic, Keratolytic, Retinoic acid receptor (RAR) agonist

## Diseases
Acne vulgaris

## Targets
PML-RARA
NR1B (RAR)

## Pathways of the targets
Th17 cell differentiation (hsa04659)
Pathways in cancer (hsa05200)
Transcriptional misregulation in cancer (hsa05202)
Acute myeloid leukemia (hsa05221)

## Class
Vitamin and mineral
DG01604  Retinol derivative

This drug is Tretinoin (JAN/USP/INN).
KEGG drug D00094
Also called: Avita (TN); Renova (TN); Retin A (TN)

## Products
TRETINOIN (A-S Medication Solutions), TRETINOIN (A-S Medication Solutions), TRETINOIN (A-S Medication Solutions), TRETINOIN (A-S Medication Solutions), TRETINOIN (A-S Medication Solutions), TRETINOIN (Actavis Pharma), TRETINOIN (Alembic Pharmaceuticals Limited), TRETINOIN (Alembic Pharmaceuticals Limited), TRETINOIN (Alembic Pharmaceuticals Limited), TRETINOIN (Alembic Pharmaceuticals), TRETINOIN (Alembic Pharmaceuticals), TRETINOIN (Alembic Pharmaceuticals), TRETINOIN (American Health Packaging), TRETINOIN (Amneal Pharmaceuticals NY LLC), TRETINOIN (Aurobindo Pharma Limited), TRETINOIN (Aurobindo Pharma Limited), TRETINOIN (Bryant Ranch Prepack), TRETINOIN (Bryant Ranch Prepack), TRETINOIN (Bryant Ranch Prepack), TRETINOIN (Bryant Ranch Prepack), TRETINOIN (Bryant Ranch Prepack), TRETINOIN (Bryant Ranch Prepack), TRETINOIN (Encube Ethicals), TRETINOIN (Encube Ethicals), TRETINOIN (Encube Ethicals), TRETINOIN (Glenmark Pharmaceuticals), TRETINOIN (MICROSPHERE) (Mayne Pharma), TRETINOIN (Major Pharmaceuticals), TRETINOIN (Mylan Pharmaceuticals), TRETINOIN (Mylan Pharmaceuticals), TRETINOIN (NORTHSTAR RX LLC), TRETINOIN (NORTHSTAR RX LLC), TRETINOIN (NORTHSTAR RX LLC), TRETINOIN (NuCare Pharmaceuticals), TRETINOIN (NuCare Pharmaceuticals), TRETINOIN (NuCare Pharmaceuticals), TRETINOIN (NuCare Pharmaceuticals), TRETINOIN (NuCare Pharmaceuticals), TRETINOIN (Obagi Cosmeceuticals LLC), TRETINOIN (Oceanside Pharmaceuticals), TRETINOIN (Oceanside Pharmaceuticals), TRETINOIN (Padagis US LLC), TRETINOIN (Par Health USA), TRETINOIN (Preferred Pharmaceuticals), TRETINOIN (Preferred Pharmaceuticals), TRETINOIN (REMEDYREPACK), TRETINOIN (Redpharm Drug), TRETINOIN (Sun Pharmaceutical Industries), TRETINOIN (Sun Pharmaceutical Industries), TRETINOIN (Sun Pharmaceutical Industries), TRETINOIN (Viona Pharmaceuticals), TRETINOIN (Viona Pharmaceuticals), TRETINOIN (Zydus Lifesciences Limited), TRETINOIN (Zydus Lifesciences Limited)

## Classification
Anatomical Therapeutic Chemical (ATC) classification > D DERMATOLOGICALS > D10 ANTI-ACNE PREPARATIONS > D10A ANTI-ACNE PREPARATIONS FOR TOPICAL USE > D10AD Retinoids for topical use in acne > D10AD01 Tretinoin
Anatomical Therapeutic Chemical (ATC) classification > L ANTINEOPLASTIC AND IMMUNOMODULATING AGENTS > L01 ANTINEOPLASTIC AGENTS > L01X OTHER ANTINEOPLASTIC AGENTS > L01XF Retinoids for cancer treatment > L01XF01 Tretinoin
USP drug classification > Antineoplastics > Retinoids > Tretinoin
USP drug classification > Dermatological Agents > Acne and Rosacea Agents > Retinoids > Tretinoin
Therapeutic category of drugs in Japan > 4  Agents affecting cellular function > 42  Antineoplastics > 429  Miscellaneous > 4291  Other Antitumors
Drug groups > Vitamin and mineral > DG01604  Retinol derivative > DG00433  Tretinoin
Target-based classification of drugs > Nuclear receptors > Thyroid hormone like receptors > Retinoic acid receptor (RAR) > NR1B (RAR)
Target-based classification of drugs > Nuclear receptors > Thyroid hormone like receptors > Retinoic acid receptor (RAR) > PML-RARA

## Comment
Vesanoid (TN): discontinued in FDA
Same as: C00777
Therapeutic category: 4291
ATC code: D10AD01 L01XF01
Chemical structure group: DG00433
Product (DG00433): D00094<JP/US> D01516<JP>
Product (mixture): D11084<US> D12338<US> D12499<US>

## Cross-references
CAS: 302-79-4
PubChem: 7847162
ChEBI: 15367
PDB-CCD: REA[PDBj]
LigandBox: D00094
J-GLOBAL: J1.518K
